Candidate Homo sapiens genes, from OCR of the figure and alias matching: FGFR4, GRB2, FRS2, GAB1
Candidate Mus musculus genes, from OCR of the figure and alias matching: Fgfr4, Grb2, Frs2, ras, Gab1, Apk

Caption: Fibroblast growth factor receptor 4 signalling pathway in cancer. Binding of fibroblast growth factors (FGF) leads to receptor activation, which leads to activation of several downstream signalling pathways, including RAS-RAF-MAPK, PI3K-AKT, signal transducer and activator of transcription (STAT) and phospholipase Cγ (PLCγ). Negative feedback signalling regulate at several levels by induction of negative regulators, including MAPK1 and 3 phosphatase (MKP1 and MKP3). Regulators modulate intracellular signalling through MAP Kinase pathways. These regulations eventually lead to altered cell biology including promotion of cell motility, cell proliferation or inhibition of cell differentiation. DAG: Diacylglycerol; FRS2α: FGFR substrate 2α; GRB2: Growth factor receptor-bound 2; IP3: Inositol triphosphate; P: Phosphorylation; PIP2: Phosphatidylinositol-4,5-biphosphate; PKC: Protein kinase C; Sos: Son of sevenless.
Paper: Fibroblast growth factor receptor 4 single nucleotide polymorphism Gly388Arg in head and neck carcinomas. Eva Wimmer, et al. World J Clin Oncol. 2019 Mar 24;10(3):136-148. PMC6441662, F5
Pathway figure: Fibroblast growth factor receptor 4 signalling pathway in cancer
